CHRM1: innate immunity interactions
Curated in InnateDB. Organism: Homo sapiens.

- GPRASP1 physically associates with CHRM1 (physical association). pull down, PMID 15452121
- SNX1 physically associates with CHRM1 (physical association). pull down, PMID 15452121